colec12 (ZFIN:ZDB-GENE-030131-9807)
GO-CAM causal activity model. Organism: Danio rerio.

Annotated activities:
- colec12 acts causally upstream of or within vasculogenesis [mutant phenotype: PMID 22001438]